tariquidar
Mus musculus, Comparative Toxicogenomics Database, MeSH C402343

Interactions in context:
- tariquidar promotes the reaction [triptolide results in increased expression of BAX protein] (PMID 26134275)
- tariquidar promotes the reaction [triptolide results in decreased expression of BCL2 protein] (PMID 26134275)
- [triptolide co-treated with tariquidar] results in increased activity of MIR141 protein (PMID 26134275)

Effects on cell and tissue processes:
- [tariquidar co-treated with triptolide] results in increased lipid catabolic process, in Liver (PMID 26134275)
- [tariquidar co-treated with triptolide] results in decreased superoxide dismutase activity, in Liver (PMID 26134275)
